NGLY1 (Homo sapiens): relations recorded in Comparative Toxicogenomics Database
Pathway Commons computed the links between genes from records about chemicals. Many just mean that two genes share a chemical or a treatment in the cited papers.

NGLY1 is affected by (-)-epigallocatechin 3-gallate [PMID 22079256]; 17beta-estradiol [PMID 20660070]; 17beta-hydroxy-17-methylestra-4,9,11-trien-3-one [PMID 16751804]; 2-methylcholine [PMID 21179406]; CGP 52608 [PMID 28238834]; N-benzyloxycarbonyl-L-leucyl-L-leucyl-L-leucinal [PMID 15362974]; Resveratrol [PMID 23557933]; aflatoxin B1 [PMID 27153756]; aristolochic acid A [PMID 33212167]; benzo[a]pyrene [PMID 27901495]; carbamazepine [PMID 25979313]; cobalt dichloride [PMID 19320972]; colforsin daropate hydrochloride [PMID 16751804]; cyclosporin A [PMID 20106945, 27989131]; dicrotophos [PMID 28302478]; methylmercury chloride [PMID 28001369]; paracetamol [PMID 21420995, 33387578]; potassium chromate [PMID 22079256]; progesterone [PMID 20660070]; quercetin [PMID 21632981]; sodium arsenite [PMID 15362974]; testosterone [PMID 33359661]; valproic acid [PMID 23179753, 24383497, 25979313].
NGLY1 is in a complex with RORA; UBXN1.